RHEA:62232: (6-4)DNA photolyase

Enzyme classification: EC 4.1.99.13, (6-4)DNA photolyase
Equation: a thymidine(6-4)thymidine in DNA = a thymidine dimer in DNA
Left side:
- a thymidine(6-4)thymidine in DNA: GENERIC:16050; reactive part thymidine(6-4)thymidine residue (CHEBI:145571)
Right side:
- a thymidine dimer in DNA: GENERIC:14449; reactive part thymidine dimer residue (CHEBI:139519)
Reaction SMILES (left to right): *O[C@H]1C[C@H]2O[C@@H]1COP(=O)([O-])O[C@H]1C[C@@H](O[C@@H]1COP(*)(=O)[O-])N1C(=O)NC(=O)[C@](C)(O)[C@]1([H])C1=NC(=O)N2C=C1C>>*O[C@H]1C[C@H](N2C=C(C)C(=O)NC2=O)O[C@@H]1COP(=O)([O-])O[C@H]1C[C@H](N2C=C(C)C(=O)NC2=O)O[C@@H]1COP(*)(=O)[O-]
Status: approved, chemically balanced.
Cross-references: MetaCyc RXN-19239

Literature: PMID:17164245, PMID:19359474
